# Retinoate + [Reduced NADPH---hemoprotein reductase] + Oxygen <=> all-trans-4-Hydroxyretinoic acid + [Oxidized NADPH---hemoprotein reductase] + H2O
KEGG reaction R08392

Equation
Retinoate + [Reduced NADPH---hemoprotein reductase] + Oxygen <=> all-trans-4-Hydroxyretinoic acid + [Oxidized NADPH---hemoprotein reductase] + H2O

Compounds
- H2O (C00001, H2O)
- Oxygen (C00007, O2)
- Retinoate (C00777, C20H28O2)
- [Reduced NADPH---hemoprotein reductase] (C03024)
- [Oxidized NADPH---hemoprotein reductase] (C03161)
- all-trans-4-Hydroxyretinoic acid (C16677, C20H28O3)

Substrate-product pairs
- Retinoate / all-trans-4-Hydroxyretinoic acid (RC00723)

Pathways
- Retinol metabolism (map00830)
- Metabolic pathways (map01100)

Enzymes
- unspecific monooxygenase (EC 1.14.14.1)
- (EC 1.14.14.-)

Orthologs
- cytochrome P450 family 1 subfamily A1 (CYP1A1, K07408): human CYP1A1
- cytochrome P450 family 1 subfamily A2 (CYP1A2, K07409): human CYP1A2
- cytochrome P450 family 2 subfamily A (CYP2A, K07411): human CYP2A6, CYP2A7, CYP2A13
- cytochrome P450 family 2 subfamily B (CYP2B, K07412): human CYP2B6
- cytochrome P450 family 2 subfamily C (CYP2C, K07413): human CYP2C19, CYP2C8, CYP2C9, CYP2C18
- cytochrome P450 family 2 subfamily S1 (CYP2S1, K07420): human CYP2S1
- cytochrome P450 family 2 subfamily W1 (CYP2W1, K07423): human CYP2W1
- cytochrome P450 family 3 subfamily A (CYP3A, K07424): human CYP3A7, CYP3A4, CYP3A5, CYP3A43
- cytochrome P450 family 26 subfamily A (CYP26A, K07437): human CYP26A1
- cytochrome P450 family 26 subfamily B (CYP26B, K12664): human CYP26B1
- cytochrome P450 family 26 subfamily C (CYP26C, K12665): human CYP26C1
- cytochrome P450 family 2 subfamily A6 (CYP2A6, K17683): human CYP2A6, CYP2A7
- cytochrome P450 family 3 subfamily A4 (CYP3A4, K17689): human CYP3A4
- cytochrome P450 family 3 subfamily A5 (CYP3A5, K17690): human CYP3A5
- cytochrome P450 family 3 subfamily A7 (CYP3A7, K17691): human CYP3A7-CYP3A51P, CYP3A7
- cytochrome P450 family 2 subfamily B6 (CYP2B6, K17709): human CYP2B6
- cytochrome P450 family 2 subfamily C8 (CYP2C8, K17718): human CYP2C8
- cytochrome P450 family 2 subfamily C9 (CYP2C9, K17719): human CYP2C9
- cytochrome P450 family 2 subfamily C18 (CYP2C18, K17720): human CYP2C18

Comment
- CYP1A1/2, CYP2A6, CYP2B6, CYP2C8/9/18, CYP3A4/5/7, CYP26, CYP2S1
